L-isoleucine biosynthesis in Glaesserella parasuis serovar 5 (strain SH0165) (Haemophilus parasuis)

Class: Amino-acid biosynthesis

Sub-pathway: L-isoleucine from 2-oxobutanoate
Step 2 of 4: Ketol-acid reductoisomerase (NADP(+)), gene ilvC (HAPS_1327), UniProt B8F6G2, EC 1.1.1.86
  (2R)-2,3-dihydroxy-3-methylbutanoate + NADP(+) = (2S)-2-acetolactate + NADPH + H(+) [RHEA:22068]
  (2R,3R)-2,3-dihydroxy-3-methylpentanoate + NADP(+) = (S)-2-ethyl-2-hydroxy-3-oxobutanoate + NADPH + H(+) [RHEA:13493]
  Cofactors: Mg(2+)
  Evidence for the pathway: by sequence model
Step 3 of 4: Dihydroxy-acid dehydratase, gene ilvD (HAPS_0768), UniProt B8F506, EC 4.2.1.9
  (2R)-2,3-dihydroxy-3-methylbutanoate => 3-methyl-2-oxobutanoate + H2O [RHEA:24809]
  (2R,3R)-2,3-dihydroxy-3-methylpentanoate => (S)-3-methyl-2-oxopentanoate + H2O [RHEA:27694]
  Cofactors: [2Fe-2S] cluster, Mg(2+)
  Function: Functions in the biosynthesis of branched-chain amino acids. Catalyzes the dehydration of (2R,3R)-2,3-dihydroxy-3-methylpentanoate (2,3-dihydroxy-3-methylvalerate) into 2-oxo-3-methylpentanoate (2-oxo-3-methylvalerate) and of (2R)-2,3-dihydroxy-3-methylbutanoate (2,3-dihydroxyisovalerate) into 2-oxo-3-methylbutanoate (2-oxoisovalerate), the penultimate precursor to L-isoleucine and L-valine, respectively.
  Evidence for the pathway: by sequence model
